# ERG
Type: protein
Organism: Homo sapiens
Identifier: P11308
Protein name: Transcriptional regulator ERG

Targets:
ERG increases the expression of ADAMTS1 by transcriptional regulation (indirect). PMID 19396168
ERG increases the expression of CDH5 by transcriptional regulation. PMID 18195090
ERG increases the expression of CLDN5 by transcriptional regulation. PMID 22235125
ERG increases the expression of CXCR4 by transcriptional regulation (indirect). PMID 19396168
ERG increases the expression of ENG by transcriptional regulation (indirect). PMID 22235125
ERG increases the expression of EPB41L4B by transcriptional regulation (indirect). PMID 20860828
ERG increases the expression of ERG by transcriptional regulation (indirect). PMID 21536859
ERG increases the expression of EZH2 by transcriptional regulation (indirect). PMID 25277175
ERG increases the expression of ICAM2 by transcriptional regulation (indirect). PMID 10574717
ERG increases the expression of MYC by transcriptional regulation (indirect). PMID 25277175
ERG increases the expression of PIM (protein family) by transcriptional regulation. PMID 22140532
ERG increases the expression of PIM1 by transcriptional regulation (indirect). PMID 22140532
ERG increases the expression of SPP1 by transcriptional regulation (indirect). PMID 21669963
ERG increases the expression of TDRD1 by transcriptional regulation (indirect). PMID 23555854, PMID 23319146
ERG increases the expression of VIM by transcriptional regulation (indirect). PMID 8895512
ERG increases the expression of VWF by transcriptional regulation (indirect). PMID 9444957
ERG increases the expression of WNT1 by transcriptional regulation. PMID 23913826
ERG increases the expression of WNT11 by transcriptional regulation (indirect). PMID 21242973
ERG increases the expression of WNT3A by transcriptional regulation. PMID 23913826
ERG represses the expression of CXCL8 by transcriptional regulation (indirect). PMID 19359602
ERG represses the expression of EPB41L3 by transcriptional regulation (indirect). PMID 20860828
ERG represses the expression of ICAM1 by transcriptional regulation (indirect). PMID 22235125
ERG represses the expression of NKX3-1 by transcriptional regulation (indirect). PMID 25277175